YML119W (SGD:S000004588)
Organism: Saccharomyces cerevisiae S288C
Type: Gene Ontology causal activity model

Annotated activities:
- YML119W has no recorded molecular function [no data found: GO_REF:0000015]
- YML119W has no recorded biological process [no data found: GO_REF:0000015]
Other statements:
- YML119W (located in cytoplasm) [high throughput direct assay: PMID 24390141]